UDP-N-acetyl-D-glucosamine:D-galactosyl-1,4-N-acetyl-beta-D-glucosaminyl-1,3-beta-D-galactosyl-1,4-beta-D-glucosylceramide beta-1,6-N-acetylglucosaminyltransferase
KEGG reaction R04654

Equation
UDP-N-acetyl-alpha-D-glucosamine + beta-D-Galactosyl-(1->4)-N-acetyl-beta-D-glucosaminyl-(1->3)-beta-D-galactosyl-(1->4)-beta-D-glucosyl-(1<->1)-ceramide <=> UDP + N-Acetyl-D-glucosaminyl-1,6-beta-D-galactosyl-1,4-N-acetyl-beta-D-glucosaminyl-1,3-beta-D-galactosyl-1,4-beta-D-glucosylceramide

Compounds
UDP (C00015, C9H14N2O12P2)
UDP-N-acetyl-alpha-D-glucosamine (C00043, C17H27N3O17P2)
beta-D-Galactosyl-(1->4)-N-acetyl-beta-D-glucosaminyl-(1->3)-beta-D-galactosyl-(1->4)-beta-D-glucosyl-(1<->1)-ceramide (C04922, C45H79N2O23R)
N-Acetyl-D-glucosaminyl-1,6-beta-D-galactosyl-1,4-N-acetyl-beta-D-glucosaminyl-1,3-beta-D-galactosyl-1,4-beta-D-glucosylceramide (C04939, C53H92N3O28R)

Substrate-product pairs
UDP / UDP-N-acetyl-alpha-D-glucosamine (RC00005)
beta-D-Galactosyl-(1->4)-N-acetyl-beta-D-glucosaminyl-(1->3)-beta-D-galactosyl-(1->4)-beta-D-glucosyl-(1<->1)-ceramide / N-Acetyl-D-glucosaminyl-1,6-beta-D-galactosyl-1,4-N-acetyl-beta-D-glucosaminyl-1,3-beta-D-galactosyl-1,4-beta-D-glucosylceramide (RC00059)

Enzymes
2.4.1.165 N-acetylneuraminylgalactosylglucosyl-glucoside beta-1,4-N-acetylgalactosaminyltransferase (EC 2.4.1.150)

Comment
Same as: R06013
